MIR432 (Homo sapiens): relations recorded in Comparative Toxicogenomics Database
This database curates links between chemicals and genes. Its gene-to-gene pairs are inferred by rule, often only because both genes are linked to the same chemical, so the cited papers may not show a direct effect.

MIR432 has its expression controlled by CYP2A13 [PMID 26084420].
MIR432 is affected by aflatoxin B1 [PMID 26084420]; ethanol [PMID 21878650]; hydrogen peroxide [PMID 26339600]; sporidesmin A [PMID 28193462]; valproic acid [PMID 29154799].